Organism: Mus musculus

Receptors in cell-cell communication lists:
1. Casr (Extracellular calcium-sensing receptor): listed by MEBOCOST; metabolite receptor; PMID 35054903
2. Slc13a3 (Na(+)/dicarboxylate cotransporter 3): listed by MEBOCOST; metabolite transporter; PMID 39442522
3. Slc22a6 (Solute carrier family 22 member 6): listed by MEBOCOST; metabolite transporter; PMID 39442522
4. Slc22a8 (Organic anion transporter 3): listed by MEBOCOST; metabolite transporter; PMID 39442522

Ligand: Glutathione